YTA12 (SGD:S000004695)
Organism: Saccharomyces cerevisiae S288C
Type: Gene Ontology causal activity model

Annotated activities:
- YTA12 has ATP binding [direct assay: PMID 19748354]
- YTA12 has ATP hydrolysis activity [mutant phenotype: PMID 19748354]
- YTA12 has metallopeptidase activity [mutant phenotype: PMID 8681382]
- YTA12 acts in protein maturation [mutant phenotype: PMID 12417197]
- YTA12 acts in protein-containing complex assembly [mutant phenotype: PMID 8681382]
- YTA12 has zinc ion binding [automatically integrated combinatorial: PMID 30358795]
Other statements:
- YTA12 (located in cytoplasm) [high throughput direct assay: PMID 11914276]
- YTA12 (located in mitochondrial inner boundary membrane) [direct assay: PMID 19019989]
- YTA12 (located in mitochondrial inner membrane) [direct assay: PMID 7929327]
- YTA12 (located in mitochondrion) [high throughput direct assay: PMID 16823961]
- YTA12 (part of m-AAA complex) [direct assay: PMID 8681382]